Schematic model of BLyS/BAFF-R signaling in normal and neoplastic B cells
BAFF-R promotes cell proliferation and survival through interaction with IKKβ and NF-κB/c-Rel in the nucleus of normal and neoplastic B-lymphoid cells. Lingchen Fu, et al. Blood. 2009 May 7;113(19):4627-4636. PMC2680367, Figure 7

Schematic model of BLyS/BAFF-R signaling in normal and neoplastic B cells. Our current conceptual hypothesis of how the BLyS/BAFF-R signaling contributes to autonomous cell growth in normal and aggressive NHL-B cells. In this model, BAFF-R located in the plasma membrane of lymphoma cells provides signaling for NF-κB pathway activation upon ligand (BLyS) binding. In the nucleus, BAFF-R associates with IKKβ and promotes histone H3 phosphorylation. BAFF-R, IKKβ, and NF-κB/c-rel form a nuclear complex binding to NF-κB target gene promoters and regulating transcription of these genes.

Possible Homo sapiens genes, matched automatically to the figure's text: TNFSF13B, BCL2L1, IKBKG, TNFRSF13C, NFKB1, CD40LG, CXCL8, RELB
